Alkanesulfonate degradation in Desulfovibrio desulfuricans (strain ATCC 27774 / DSM 6949 / MB)

Class: Organosulfur degradation

Member: Isethionate sulfite-lyase, gene islA (Ddes_1436), UniProt B8J0R1, EC 4.4.1.38
  2-hydroxyethane-1-sulfonate => acetaldehyde + sulfite + H(+) [RHEA:60452] PMID:30718429
  Evidence for the pathway: curator inference (PMID:30718429)
Member: Isethionate sulfite-lyase activating enzyme, gene islB (Ddes_1435), UniProt B8J0R0, EC 1.97.1.-
  glycyl-[protein] + reduced [flavodoxin] + S-adenosyl-L-methionine => glycin-2-yl radical-[protein] + semiquinone [flavodoxin] + 5'-deoxyadenosine + L-methionine + H(+) [RHEA:61976] PMID:30718429
  Cofactors: [4Fe-4S] cluster
  Evidence for the pathway: curator inference (PMID:30718429)
